# otogelin
KEGG ortholog K25030
Symbol: OTOG, OTOGL

## Diseases
Deafness, autosomal recessive (H00605)

## Functional classification
KEGG Orthology (KO) > Brite Hierarchies > Protein families: signaling and cellular processes > Cilium and associated proteins
Cilium and associated proteins > Other cilia and associated proteins > Stereociliary proteins

## Genes in model organisms
Homo sapiens (human): OTOGL, OTOG
Mus musculus (house mouse): Otog, Otogl
Rattus norvegicus (rat): Otog, Otogl
Danio rerio (zebrafish): otog, otogl

## References
Cohen-Salmon M et al. Otogelin: a glycoprotein specific to the acellular membranes of the inner ear. Proc Natl Acad Sci U S A 94:14450-5 (1997) PMID:9405633
